Reactions and enzymes of one metabolic pathway
1. S-adenosyl-L-methionine + 3'-hydroxy-N-methyl-(S)-coclaurine = S-adenosyl-L-homocysteine + (S)-reticuline
   enzyme: 3'-hydroxy-N-methyl-(S)-coclaurine 4'-O-methyltransferase (EC 2.1.1.116); (RS)-norcoclaurine 6-O-methyltransferase (EC 2.1.1.128)
   note: natural substrates
   ids: KEGG R03832; MetaCyc 2.1.1.116-RXN; BRENDA BR1437
2. S-adenosyl-L-methionine + (S)-coclaurine = S-adenosyl-L-homocysteine + (S)-N-methylcoclaurine
   enzyme: (RS)-1-benzyl-1,2,3,4-tetrahydroisoquinoline N-methyltransferase (EC 2.1.1.115); (S)-coclaurine-N-methyltransferase (EC 2.1.1.140)
   note: natural substrates
   ids: KEGG R04692; MetaCyc 2.1.1.140-RXN; BRENDA BR29467
3. S-adenosyl-L-methionine + (S)-norcoclaurine = S-adenosyl-L-homocysteine + (S)-coclaurine
   enzyme: (RS)-norcoclaurine 6-O-methyltransferase (EC 2.1.1.128)
   note: natural substrates
   ids: KEGG R05123; MetaCyc 2.1.1.128-RXN; BRENDA BS386680
4. L-tyrosine = tyramine + CO2
   enzyme: tyrosine decarboxylase (EC 4.1.1.25) [Arabidopsis thaliana TYRDC]; aromatic-L-amino-acid decarboxylase (EC 4.1.1.28) [Homo sapiens DDC; Mus musculus Ddc]
   note: natural substrates
   ids: KEGG R00736; MetaCyc TYROSINE-DECARBOXYLASE-RXN; SABIO-RK 1099; BRENDA BR286
5. L-tyrosine + 2-oxoglutarate = 4-hydroxyphenylpyruvate + L-glutamate
   enzyme: aspartate transaminase (EC 2.6.1.1) [Homo sapiens GOT1L1, GOT1, GOT2; Mus musculus Got1l1, Got1, Got2; Saccharomyces cerevisiae S288C AAT2, AAT1; Escherichia coli K-12 aspC; Arabidopsis thaliana ASP1, ASP2, ASP3, ASP4, ASP5, PAT; Bacillus subtilis subsp. subtilis str. 168 aspB, yhdR]; alanine transaminase (EC 2.6.1.2) [Homo sapiens GPT, GPT2; Mus musculus Gpt, Gpt2; Saccharomyces cerevisiae S288C ALT1; Escherichia coli K-12 alaA, alaC; Arabidopsis thaliana ALAAT1, ALAAT2, GGAT1, GGAT2]; diiodotyrosine transaminase (EC 2.6.1.24); tryptophan transaminase (EC 2.6.1.27) [Arabidopsis thaliana ISS1, TAA1, TAR1, TAR2]; 2-aminoadipate transaminase (EC 2.6.1.39) [Homo sapiens AADAT; Mus musculus Aadat; Saccharomyces cerevisiae S288C ARO8]; branched-chain-amino-acid transaminase (EC 2.6.1.42) [Homo sapiens BCAT1, BCAT2; Mus musculus Bcat1, Bcat2; Saccharomyces cerevisiae S288C BAT1, BAT2; Escherichia coli K-12 ilvE; Arabidopsis thaliana BCAT1, BCAT2, BCAT3, BCAT5, BCAT6; Bacillus subtilis subsp. subtilis str. 168 ilvE, ilvK]; dihydroxyphenylalanine transaminase (EC 2.6.1.49); tyrosine transaminase (EC 2.6.1.5) [Homo sapiens TAT; Mus musculus Tat; Arabidopsis thaliana ISS1, TAT]; aromatic-amino-acid transaminase (EC 2.6.1.57) [Saccharomyces cerevisiae S288C ARO8, ARO9; Escherichia coli K-12 tyrB]; kynurenine-oxoglutarate transaminase (EC 2.6.1.7) [Homo sapiens AADAT, GOT2, KYAT1, KYAT3; Mus musculus Aadat, Got2, Kyat1, Kyat3; Saccharomyces cerevisiae S288C ARO9, BNA3]; glutamate-prephenate aminotransferase (EC 2.6.1.79) [Arabidopsis thaliana PAT]; histidinol-phosphate transaminase (EC 2.6.1.9) [Saccharomyces cerevisiae S288C HIS5; Escherichia coli K-12 hisC; Arabidopsis thaliana HISN6A, HISN6B; Bacillus subtilis subsp. subtilis str. 168 hisC]
   note: natural substrates
   ids: KEGG R00734; MetaCyc TYROSINE-AMINOTRANSFERASE-RXN; SABIO-RK 1097; BRENDA BR47696
6. L-tyrosine + H2O2 = L-dopa + H2O
   enzyme: no enzyme assigned; catechol oxidase (EC 1.10.3.1); L-tyrosine peroxygenase (EC 1.11.2.6); tyrosinase (EC 1.14.18.1) [Homo sapiens TYR; Mus musculus Tyr]
   note: natural substrates
   ids: KEGG R00031,R00731; MetaCyc RXN-21208,RXN-5861; SABIO-RK 1094,622; BRENDA BR50166,BR53064
7. L-dopa + 2-oxoglutarate = 3,4-dihydroxyphenylpyruvate + L-glutamate
   enzyme: tryptophan transaminase (EC 2.6.1.27) [Arabidopsis thaliana ISS1, TAA1, TAR1, TAR2]; dihydroxyphenylalanine transaminase (EC 2.6.1.49); tyrosine transaminase (EC 2.6.1.5) [Homo sapiens TAT; Mus musculus Tat; Arabidopsis thaliana ISS1, TAT]
   note: natural substrates
   ids: KEGG R02077; MetaCyc 2.6.1.49-RXN; SABIO-RK 2087; BRENDA BR47392
8. 4-(2-aminoethyl)benzene-1,2-diol + 3,4-dihydroxyphenylacetaldehyde = (S)-norlaudanosoline + H2O
   enzyme: (S)-norcoclaurine synthase (EC 4.2.1.78); no enzyme assigned
   note: multi-step reaction; natural substrates, multi-step reaction
   ids: KEGG R04084; MetaCyc RXN-9980; BRENDA BS2112
9. tyramine + tetrahydrobiopterin + O2 = dopamine + 4a-hydroxytetrahydrobiopterin
   enzyme: tyrosine 3-monooxygenase (EC 1.14.16.2) [Homo sapiens TH; Mus musculus Th]
   note: This specific details of this reaction are not known |CITS: [15937106]|.; natural substrates
   ids: MetaCyc RXN-9978; BRENDA BS417733
10. (S)-N-methylcoclaurine + [reduced NADPH-hemoprotein reductase] + O2 = (S)-3'-hydroxy-N-methylcoclaurine + [oxidized NADPH-hemoprotein reductase] + H2O
   enzyme: N-methylcoclaurine 3'-monooxygenase (EC 1.14.14.102)
   note: natural substrates, generic, protein
   ids: KEGG R05732; BRENDA BR29147
11. 4-hydroxyphenylpyruvate = 4-hydroxyphenylacetaldehyde + CO2
   enzyme: branched-chain-2-oxoacid decarboxylase (EC 4.1.1.72) [Saccharomyces cerevisiae S288C ARO10, PDC1, PDC5, PDC6, THI3]; indolepyruvate decarboxylase (EC 4.1.1.74) [Saccharomyces cerevisiae S288C ARO10, PDC1, PDC5, PDC6]; 4-hydroxyphenylpyruvate decarboxylase (EC 4.1.1.80) [Saccharomyces cerevisiae S288C ARO10]
   note: natural substrates
   ids: KEGG R03341; MetaCyc 4.1.1.80-RXN; BRENDA BR40592
12. L-dopa = dopamine + CO2
   enzyme: histidine decarboxylase (EC 4.1.1.22) [Homo sapiens HDC; Mus musculus Hdc]; tyrosine decarboxylase (EC 4.1.1.25) [Arabidopsis thaliana TYRDC]; aromatic-L-amino-acid decarboxylase (EC 4.1.1.28) [Homo sapiens DDC; Mus musculus Ddc]; phenylalanine decarboxylase (EC 4.1.1.53)
   note: natural substrates
   ids: KEGG R02080; MetaCyc RXN66-221; SABIO-RK 2090; BRENDA BR287
13. 4-hydroxyphenylacetaldehyde + dopamine = (S)-norcoclaurine + H2O
   enzyme: (S)-norcoclaurine synthase (EC 4.2.1.78)
   note: multi-step reaction; natural substrates, multi-step reaction
   ids: KEGG R04305; MetaCyc S-NORLAUDANOSOLINE-SYNTHASE-RXN; BRENDA BR455
Gene names in square brackets are Swiss-Prot proteins with that EC number.

Pathway: (S)-reticuline biosynthesis (BRENDA pathway; reactions matched in BKMS-react)